Neuropeptide S (NPS) and NPSR1 signaling via GNAQ/phospholipase C (Human)
Organism: Homo sapiens
Type: Gene Ontology causal activity model
Gene products: GNAQ, NPS, NPSR1

Steps, upstream to downstream:
1. neuropeptide activity, enabled by NPS [PMID 26865629]
   input: NPSR1 [PMID 26865629]
   occurs in: extracellular region [GO_REF:0000024]
   part of: phospholipase C-activating G protein-coupled receptor signaling pathway [PMID 25714705, PMID 26865629]
   directly positively regulates (+) step 2 (NPSR1 neuropeptide receptor activity) [PMID 15947423, PMID 16720571, PMID 26865629]

2. neuropeptide receptor activity, enabled by NPSR1 [PMID 26865629]
   input: GNAQ [PMID 26865629]
   occurs in: plasma membrane [PMID 15947423]
   part of: phospholipase C-activating G protein-coupled receptor signaling pathway [PMID 25714705, PMID 26865629]
   directly positively regulates (+) step 3 (GNAQ G protein activity) [PMID 26865629]

3. G protein activity, enabled by GNAQ [PMID 11024015, PMID 37991948]
   occurs in: plasma membrane [PMID 19001095]
   part of: phospholipase C-activating G protein-coupled receptor signaling pathway [PMID 37991948]